Signed signalling graph, receptors to effectors. Organism: Homo sapiens.

- calcium atom activates (+) TRPA1; TRPV1; CALML6
- CALML6 (any of CALML6, CALML5, CALM1, CALM2, CALM3, CALML3) activates (+) CAMK2A
- CAMK2A (any of CAMK2A, CAMK2B, CAMK2D, CAMK2G) activates (+) TRPV1
- hydron activates (+) TRPV1; ASIC2
- ASIC2 (any of ASIC2, ASIC1, ASIC5, ASIC4, ASIC3) activates (+) Ion channel
- PLA2G4B (any of PLA2G4B, PLA2G4E, PLA2G4F, PLA2G4D, PLA2G4A, PLA2G6, PLA2G4C, JMJD7-PLA2G4B) activates (+) C06254; arachidonic acid
- arachidonic acid inhibits (-) TRPM8
- C06254 activates (+) TRPM8
- IL1B activates (+) IL1R1
- IL1R1 (any of IL1R1, IL1RAP) activates (+) MAP2K3
- MAP2K3 (any of MAP2K3, MAP2K6) activates (+) MAPK14
- MAPK14 (any of MAPK14, MAPK8, MAPK11, MAPK9, MAPK10, MAPK13, MAPK12) activates (+) TRPV1
- NGF activates (+) NTRK1
- NTRK1 activates (+) PLCG1; PIK3R5
- PIK3R5 (any of PIK3R5, PIK3CA, PIK3CB, PIK3CD, PIK3CG, PIK3R1, PIK3R2, PIK3R3) activates (+) PRKCD
- PRKCD activates (+) SRC
- SRC activates (+) TRPV1
- TRPV1 activates (+) TRPV1
- PLCG1 (any of PLCG1, PLCG2) activates (+) diglyceride; 1D-myo-inositol 1,4,5-trisphosphate
- diglyceride activates (+) PRKCE
- PRKCE activates (+) TRPV1
- ATP activates (+) P2RY2
- P2RY2 activates (+) GNAQ
- C00306 activates (+) BDKRB1
- BDKRB1 (any of BDKRB1, BDKRB2) activates (+) GNAQ
- serotonin activates (+) HTR2A
- HTR2A (any of HTR2A, HTR2B, HTR2C) activates (+) GNAQ
- histamine activates (+) HRH1
- HRH1 activates (+) GNAQ
- GNAQ activates (+) PLA2G4B; PLCB1
- PLCB1 (any of PLCB1, PLCB2, PLCB3, PLCB4) activates (+) diglyceride; 1D-myo-inositol 1,4,5-trisphosphate
- 1D-myo-inositol 1,4,5-trisphosphate activates (+) ITPR1
- ITPR1 (any of ITPR1, ITPR2, ITPR3) activates (+) calcium atom
- calcium atom activates (+) PRKCE; TRPA1
- PRKCE activates (+) TRPA1; PPP1CA; TRPV1
- PPP1CA (any of PPP1CA, PPP1CB, PPP1CC) inhibits (-) TRPM8
- TRPA1 activates (+) Ion channel
- PLA2G4B (any of PLA2G4B, PLA2G4E, PLA2G4F, PLA2G4D, PLA2G4A, PLA2G6, PLA2G4C, JMJD7-PLA2G4B) activates (+) arachidonic acid
- prostaglandin E2 activates (+) PTGER2
- PTGER2 (any of PTGER2, PTGER4) activates (+) GNAS
- GNAS activates (+) ADCY1
- ADCY1 (any of ADCY1, ADCY2, ADCY3, ADCY5, ADCY6, ADCY7, ADCY8, ADCY9, ADCY4) activates (+) 3',5'-cyclic AMP
- 3',5'-cyclic AMP activates (+) PRKACA
- PRKACA (any of PRKACA, PRKACB, PRKACG) activates (+) TRPV4; TRPV1
- PRKACA (any of PRKACA, PRKACB, PRKACG) inhibits (-) TRPM8
- TRPM8 activates (+) Ion channel
- 5,6-EET activates (+) TRPV4
- capsaicin activates (+) TRPV1
- 12(S)-HPETE activates (+) TRPV1
- resiniferatoxin activates (+) TRPV1
- Arachidonoyl dopamine activates (+) TRPV1
- anandamide activates (+) TRPV1
- ethanol activates (+) TRPV1
- TRPV1 activates (+) Ion channel
- phorbol activates (+) TRPV4
- TRPV4 activates (+) Ion channel
- (-)-menthol activates (+) TRPM8
- C20171 activates (+) TRPM8
- 1,8-cineole activates (+) TRPM8
- (E)-cinnamaldehyde activates (+) TRPA1
- allyl isothiocyanate activates (+) TRPA1
- allicin activates (+) TRPA1
- C20171 activates (+) TRPA1
- IGF1 activates (+) TRPV2
- TRPV2 activates (+) Ion channel
- (R)-camphor activates (+) TRPV3
- 2-aminoethoxydiphenylborane activates (+) TRPV3
- TRPV3 activates (+) Ion channel
- F2RL1 activates (+) GNAQ
- GNAQ activates (+) PLCB1
- diglyceride activates (+) PRKCA
- PRKCA (any of PRKCA, PRKCB, PRKCD, PRKCE, PRKCG, PRKCH, PRKCQ) activates (+) TRPV4

Genes (96): ADCY1, ADCY2, ADCY3, ADCY4, ADCY5, ADCY6, ADCY7, ADCY8, ADCY9, ASIC1, ASIC2, ASIC3, ASIC4, ASIC5, BDKRB1, BDKRB2, CALM1, CALM2, CALM3, CALML3, CALML5, CALML6, CAMK2A, CAMK2B, CAMK2D, CAMK2G, F2RL1, GNAQ, GNAS, HRH1, HTR2A, HTR2B, HTR2C, IGF1, IL1B, IL1R1, IL1RAP, ITPR1, ITPR2, ITPR3, JMJD7-PLA2G4B, MAP2K3, MAP2K6, MAPK10, MAPK11, MAPK12, MAPK13, MAPK14, MAPK8, MAPK9, NGF, NTRK1, P2RY2, PIK3CA, PIK3CB, PIK3CD, PIK3CG, PIK3R1, PIK3R2, PIK3R3, PIK3R5, PLA2G4A, PLA2G4B, PLA2G4C, PLA2G4D, PLA2G4E, PLA2G4F, PLA2G6, PLCB1, PLCB2, PLCB3, PLCB4, PLCG1, PLCG2, PPP1CA, PPP1CB, PPP1CC, PRKACA, PRKACB, PRKACG, PRKCA, PRKCB, PRKCD, PRKCE, PRKCG, PRKCH, PRKCQ, PTGER2, PTGER4, SRC, TRPA1, TRPM8, TRPV1, TRPV2, TRPV3, TRPV4

Pathway: Inflammatory mediator regulation of TRP channels